DTTP biosynthesis in Streptococcus agalactiae serotype V (strain ATCC BAA-611 / 2603 V/R)

Class: Pyrimidine metabolism

Member: Thymidylate synthase, gene thyA (SAG1315), UniProt Q8DZ07, EC 2.1.1.45
  dUMP + (6R)-5,10-methylene-5,6,7,8-tetrahydrofolate = 7,8-dihydrofolate + dTMP [RHEA:12104]
  Location: Cytoplasm
  Function: Catalyzes the reductive methylation of 2'-deoxyuridine-5'-monophosphate (dUMP) to 2'-deoxythymidine-5'-monophosphate (dTMP) while utilizing 5,10-methylenetetrahydrofolate (mTHF) as the methyl donor and reductant in the reaction, yielding dihydrofolate (DHF) as a by-product. This enzymatic reaction provides an intracellular de novo source of dTMP, an essential precursor for DNA biosynthesis.
  Evidence for the pathway: by sequence model
